FRMD6
Organism: Homo sapiens
Identifier: Q96NE9
Protein name: FERM domain-containing protein 6

Regulation collected from pathway and interaction resources:
AR (Androgen receptor) regulates transcription of FRMD6 [HTRIdb; PMID 20610535]
FOXP3 (Forkhead box protein P3) regulates transcription of FRMD6 [HTRIdb; PMID 20554955]
Binding partners, no direction known: MAK16 [HINT, HuRI, IntAct; PMID 33961781, 32296183]; MLH1 [HPRD, HuRI, IntAct, SPIKE; PMID 16189514, 29892012, 31515488, 32296183]; RASSF8 [HINT, HPRD, IntAct, SPIKE; PMID 33961781, 16189514, 17145710]; TSC22D4 [HPRD, SPIKE; PMID 16189514, 16713569]; YWHAB [DOMINO, HINT, HPRD, IntAct, SPIKE; PMID 15324660, 17353931, 24366813, 33961781, 17145710]; YWHAG [DOMINO, HINT, IntAct, SPIKE; PMID 15324660, 17353931, 24366813, 33961781, 36931259, 17145710]

Intercellular roles and location: intracellular, intracellular intercellular related, plasma membrane